1-deoxy-D-xylulose 5-phosphate biosynthesis in Cupriavidus pinatubonensis (strain JMP 134 / LMG 1197) (Cupriavidus necator (strain JMP 134))

Class: Metabolic intermediate biosynthesis

Sub-pathway: 1-deoxy-D-xylulose 5-phosphate from D-glyceraldehyde 3-phosphate and pyruvate
Step 1 of 1: 1-deoxy-D-xylulose-5-phosphate synthase, gene dxs (Reut_A0882), UniProt Q474C2, EC 2.2.1.7
  D-glyceraldehyde 3-phosphate + pyruvate + H(+) = 1-deoxy-D-xylulose 5-phosphate + CO2 [RHEA:12605]
  Cofactors: Mg(2+), thiamine diphosphate
  Evidence for the pathway: by sequence model
